SgaR regulon
Mannheimia succiniciproducens MBEL55E, RegPrecise 3

Biological process: Ascorbate utilization
Effector: Ascorbate-6-phosphate
Regulator family: LacI
Regulator locus tag: MS0148
Regulog: SgaR - Pasteurellales
Regulator type: Transcription factor
Regulation mode: repressor
Size: 4 genes in 2 operons
Method: comparative genomics reconstruction; positions are relative to the first gene's start codon

Regulated operons:
- sgaR. Sites: CAATGATAGCGTTATCAATA at -123 (score 6.2); TTGTGATAGCGGTAACATTT at -89 (score 5.9). Genes: sgaR (MS0148): Ascorbate utilization transcriptional regulator SgaR, LacI family.
- sgaA-sgaB-sgaT. Sites: AAATGTTACCGCTATCACAA at -65 (score 5.9); TATTGATAACGCTATCATTG at -31 (score 6.2). Genes: sgaA (MS0149): Ascorbate-specific PTS system, EIIA component (EC 2.7.1.-); sgaB (MS0150): Ascorbate-specific PTS system, EIIB component (EC 2.7.1.69); sgaT (MS0151): Ascorbate-specific PTS system, EIIC component.
